One subsystem of Koduru2022 - Lactobacillus plantarum ATCC8014 (BioModels MODEL2210190006), a genome-scale metabolic model of Lactiplantibacillus plantarum: 3 reactions and 2 genes.

1. 4-carboxymuconolactone decarboxylase, EC 4.1.1.44
   2-Carboxy-2,5-dihydro-5-oxofuran-2-acetate → 5-Oxo-4,5-dihydrofuran-2-acetate + CO2 + H+  (cytoplasm)
   Genes: COBRAProtein16

2. 3-carboxy-cis,cis-muconate cycloisomerase, EC 5.5.1.2
   3-Carboxy-cis,cis-muconate + H+ ⇌ 4-Carboxymuconolactone  (cytoplasm)
   Genes: COBRAProtein64

3. 4-carboxymuconolactone decarboxylase, EC 4.1.1.44
   4-Carboxymuconolactone + H+ → 5-Oxo-4,5-dihydrofuran-2-acetate + CO2  (cytoplasm)
   Genes: COBRAProtein16

Genes: COBRAProtein16, COBRAProtein64

Subsystem: Benzoate degradation